Organism: Homo sapiens
Source: PhosphoSitePlus regulatory sites

Modified sites with a known effect (1):
- Y45 phosphorylation: PPRAEFNySVGFKDL | function: activity, induced; intracellular localization; protein conformation | process: signaling pathway regulation; cell adhesion, inhibited | note: autoinhibited by an intramolecular association, inhibits T cell adhesion | PMID 30733287

Protein: APBB1IP (amyloid beta precursor protein binding family B member 1 interacting protein)
Protein type: Adaptor/scaffold; Motility/polarity/chemotaxis
UniProt: Q7Z5R6
